# Spectrins
Organism: Homo sapiens
Source: HGNC, mainclass

Members (7):
SPTA1, SPTAN1, SPTB, SPTBN1, SPTBN2, SPTBN4, SPTBN5